Fabp1 mouse PMID:23359610
Organism: Mus musculus
Type: Gene Ontology causal activity model

Activities in causal order:
1. activity of Fabp1 [mutant phenotype: PMID 23359610]
   is causally upstream of or within step 2 (response to oxidative stress) [mutant phenotype: PMID 23359610]

2. response to oxidative stress
   occurs in: liver [PMID 23359610]
   part of: response to alcohol [PMID 23359610]

3. activity of Fabp1 [mutant phenotype: PMID 23359610]
   is causally upstream of or within step 4 (triglyceride metabolic process) [mutant phenotype: PMID 23359610]

4. triglyceride metabolic process
   occurs in: liver [PMID 23359610]
   part of: response to alcohol [PMID 23359610]

5. activity of Fabp1 [mutant phenotype: PMID 23359610]
   is causally upstream of or within step 6 (cholesterol metabolic process) [mutant phenotype: PMID 23359610]

6. cholesterol metabolic process
   occurs in: liver [PMID 23359610]
   part of: response to alcohol [PMID 23359610]

7. activity of Fabp1 [mutant phenotype: PMID 23359610]
   is causally upstream of or within step 8 (lipid metabolic process) [mutant phenotype: PMID 23359610]

8. lipid metabolic process
   occurs in: liver [PMID 23359610]
   part of: response to alcohol [PMID 23359610]

9. activity of Fabp1 [mutant phenotype: PMID 23359610]
   is causally upstream of or within step 10 (aldehyde metabolic process) [mutant phenotype: PMID 23359610]

10. aldehyde metabolic process
   occurs in: liver [PMID 23359610]
   part of: response to alcohol [PMID 23359610]

11. activity of Fabp1 [mutant phenotype: PMID 23359610]
   is causally upstream of or within step 12 (glutathione metabolic process) [mutant phenotype: PMID 23359610]

12. glutathione metabolic process
   part of: response to alcohol [PMID 23359610]

13. activity of Fabp1 [mutant phenotype: PMID 23359610]
   is causally upstream of or within step 14 (lipid catabolic process) [mutant phenotype: PMID 23359610]

14. lipid catabolic process
   part of: response to alcohol [PMID 23359610]

15. activity of Fabp1 [mutant phenotype: PMID 23359610]
   is causally upstream of or within step 16 (fatty acid metabolic process) [mutant phenotype: PMID 23359610]

16. fatty acid metabolic process
   part of: response to alcohol [PMID 23359610]

Gene products: Fabp1